goralatide
Homo sapiens, Comparative Toxicogenomics Database, MeSH C058504

Interactions in context:
- [goralatide co-treated with Captopril] inhibits the reaction [AGT protein results in increased expression of ACTA2 protein] (PMID 31181250)
- goralatide inhibits the reaction [AGT protein results in increased expression of ACTA2 protein] (PMID 31181250)
- [goralatide co-treated with Captopril] inhibits the reaction [AGT protein results in decreased expression of GLI3 protein] (PMID 31181250)
- [goralatide co-treated with Captopril] inhibits the reaction [AGT protein results in decreased expression of PTCH1 protein] (PMID 31181250)
- [goralatide co-treated with Captopril] inhibits the reaction [AGT protein results in increased expression of GLI1 protein] (PMID 31181250)
- [goralatide co-treated with Captopril] inhibits the reaction [AGT protein results in increased expression of GLI2 protein] (PMID 31181250)
- [goralatide co-treated with Captopril] inhibits the reaction [AGT protein results in increased expression of SHH protein] (PMID 31181250)
- [goralatide co-treated with Captopril] inhibits the reaction [AGT protein results in increased expression of SMO protein] (PMID 31181250)
- goralatide inhibits the reaction [AGT protein results in decreased expression of GLI3 protein] (PMID 31181250)
- goralatide inhibits the reaction [AGT protein results in decreased expression of PTCH1 protein] (PMID 31181250)
- goralatide inhibits the reaction [AGT protein results in increased expression of GLI1 protein] (PMID 31181250)
- goralatide inhibits the reaction [AGT protein results in increased expression of GLI2 protein] (PMID 31181250)
- goralatide inhibits the reaction [AGT protein results in increased expression of SHH protein] (PMID 31181250)
- goralatide inhibits the reaction [AGT protein results in increased expression of SMO protein] (PMID 31181250)

Effects on cell and tissue processes:
- [goralatide co-treated with Captopril] inhibits the reaction [[AGT protein results in increased myofibroblast differentiation] which results in decreased expression of GLI3 protein], in Lung, Fibroblasts, Cell Line (PMID 31181250)
- [goralatide co-treated with Captopril] inhibits the reaction [[AGT protein results in increased myofibroblast differentiation] which results in decreased expression of PTCH1 protein], in Lung, Fibroblasts, Cell Line (PMID 31181250)
- [goralatide co-treated with Captopril] inhibits the reaction [[AGT protein results in increased myofibroblast differentiation] which results in increased expression of ACTA2 protein], in Lung, Fibroblasts, Cell Line (PMID 31181250)
- [goralatide co-treated with Captopril] inhibits the reaction [[AGT protein results in increased myofibroblast differentiation] which results in increased expression of GLI1 protein], in Lung, Fibroblasts, Cell Line (PMID 31181250)
- [goralatide co-treated with Captopril] inhibits the reaction [[AGT protein results in increased myofibroblast differentiation] which results in increased expression of GLI2 protein], in Lung, Fibroblasts, Cell Line (PMID 31181250)
- [goralatide co-treated with Captopril] inhibits the reaction [[AGT protein results in increased myofibroblast differentiation] which results in increased expression of SHH protein], in Lung, Fibroblasts, Cell Line (PMID 31181250)
- [goralatide co-treated with Captopril] inhibits the reaction [[AGT protein results in increased myofibroblast differentiation] which results in increased expression of SMO protein], in Lung, Fibroblasts, Cell Line (PMID 31181250)
- goralatide inhibits the reaction [[AGT protein results in increased myofibroblast differentiation] which results in decreased expression of GLI3 protein], in Lung, Fibroblasts, Cell Line (PMID 31181250)
- goralatide inhibits the reaction [[AGT protein results in increased myofibroblast differentiation] which results in decreased expression of PTCH1 protein], in Lung, Fibroblasts, Cell Line (PMID 31181250)
- goralatide inhibits the reaction [[AGT protein results in increased myofibroblast differentiation] which results in increased expression of ACTA2 protein], in Lung, Fibroblasts, Cell Line (PMID 31181250)
- goralatide inhibits the reaction [[AGT protein results in increased myofibroblast differentiation] which results in increased expression of GLI1 protein], in Lung, Fibroblasts, Cell Line (PMID 31181250)
- goralatide inhibits the reaction [[AGT protein results in increased myofibroblast differentiation] which results in increased expression of GLI2 protein], in Lung, Fibroblasts, Cell Line (PMID 31181250)
- goralatide inhibits the reaction [[AGT protein results in increased myofibroblast differentiation] which results in increased expression of SHH protein], in Lung, Fibroblasts, Cell Line (PMID 31181250)
- goralatide inhibits the reaction [[AGT protein results in increased myofibroblast differentiation] which results in increased expression of SMO protein], in Lung, Fibroblasts, Cell Line (PMID 31181250)
